Pathway figure: Biosynthetic pathway and regulation of cysteine synthesis in Pantoea ananatis and related bacteria
Paper: Fermentative Production of Cysteine by Pantoea ananatis. Kazuhiro Takumi, et al. Appl Environ Microbiol. 2017 Mar 1;83(5):e02502-16. PMC5311407, F1
Possible Homo sapiens genes, matched automatically to the figure's text: PHGDH, TCEA1, RPS20, SAT1, TCF23

Caption: Biosynthetic pathway and regulation of cysteine synthesis in Pantoea ananatis and related bacteria. The major metabolites and enzymes responsible for cysteine biosynthesis from glucose and thiosulfate or sulfate are indicated by solid lines. The key regulatory effects provided by feedback inhibition of SAT (encoded by cysE) and 3-PGDH (encoded by serA) by cysteine and l-serine, respectively, as well as transcriptional regulation by the master regulator of sulfur metabolism, CysB, are indicated by dotted lines. NAS, N-acetylserine; OAS, O-acetylserine; PAPS, 3-phosphoadenosine 5-phosphosulfate; 3-PG, 3-phosphoglycerate; 3-PGDH, 3-phosphoglycerate dehydrogenase; SAT, serine acetyltransferase; Sbp, sulfate-binding protein; Ser, serine.
